Organism: Streptococcus mutans UA159
Source: RegPrecise 3
Regulator type: Transcription factor
Regulation mode: repressor
Size: 4 genes in 3 operons
Method: comparative genomics reconstruction; positions are relative to the first gene's start codon

Regulated operons:
Operon clpE
  Site: TAAAGTTTGACCATTATTGACCAT at -74 (score 6.6)
  clpE (SMU.562): ATP-dependent Clp protease, ATP-binding subunit ClpE
Operon groS-groL
  Site: TTTTTCTTGACTATTTTTGACCAA at -91 (score 6.9)
  groS (SMU.1955): Heat shock protein 60 family co-chaperone GroES
  groL (SMU.1954): Heat shock protein 60 family chaperone GroEL
Operon clpP
  Site: AAATATTTGACCTTTTTTGACCAA at -68 (score 6.8)
  clpP (SMU.1672): ATP-dependent Clp protease proteolytic subunit (EC 3.4.21.92)

Regulon: CtsR regulon
Biological process: Heat shock response
Effector: Heat shock
Regulator family: CtsR
Regulator locus tag: SMU.2030
Regulog: CtsR - Streptococcaceae
